ALDOA
Type: protein
Organism: Homo sapiens
Identifier: P04075
Protein name: Fructose-bisphosphate aldolase A

Targets:
ALDOA up-regulates the quantity of D-glyceraldehyde 3-phosphate(2-) (small molecule) by chemical modification. PMID 16051738
ALDOA up-regulates the quantity of glycerone phosphate(2-) (small molecule) by chemical modification. PMID 16051738
ALDOA down-regulates the quantity of beta-D-fructofuranose 1,6-bisphosphate(4-) (small molecule) by chemical modification. PMID 16051738